Organism: Pseudomonas aeruginosa PAO1
Location: Cytoplasmic
General function: protein secretion by the type VI secretion system, protein secretion by the type VI secretion system

## Gene Ontology
Component: type VI protein secretion system complex; type VI protein secretion system complex
Process: protein secretion by the type VI secretion system; protein secretion by the type VI secretion system

Protein: VgrG4 VgrG1c (vgrG4, PA2685); also called vgrG1c